Influence of extracellular acidification on melanoma progression
Hypoxia and Extracellular Acidification as Drivers of Melanoma Progression and Drug Resistance. Ewelina Dratkiewicz, et al. Cells. 2021 Apr;10(4):862. PMC8070386, F2

Influence of extracellular acidification on melanoma progression. Detailed descriptions can be found in the text. Abbreviations: NHE, Na/H exchanger; MCT, monocarboxylate transporters; PPP, pentose phosphate pathway; CA, carbonic anhydrase; N-cad, N-cadherin; NF-κB, nuclear factor-kappa B; E-cad, E-cadherin; KLF4, Krüppel-like factor 4; OCT4, octamer-binding transcription factor 4; SOX2, SRY-box transcription factor 2; ALDH, aldehyde dehydrogenase; MMP, matrix metalloproteinase; MITF, microphthalmia-associated transcription factor; VEGF, vascular endothelial growth factor; IL-8, interleukin 8; EMT, epithelial-to-mesenchymal transition.

Automatic matches of the figure's words to Homo sapiens gene names (unchecked): MITF, AXL, NANOG, MMP9, MMP2, KLF4, SOX2, CAD, ALDH1A1
Automatic matches of the figure's words to Mus musculus gene names (unchecked): Mitf, Axl, Nanog, Mmp9, Mmp2, Klf4, Sox2, Cad, Aldh1a1
